Possible Homo sapiens genes, matched automatically to the figure's text: SYK, SH3BP2, TLR1, TLR2, TLR3, TLR4, TLR5, TLR6, TLR7, TLR8, TLR9, TLR10, IRF6, TREM1

Caption: Figure
Paper: SYK-3BP2 Pathway Activity in Parenchymal and Myeloid Cells Is a Key Pathogenic Factor in Metabolic Steatohepatitis. Carmelo Luci, et al. Cell Mol Gastroenterol Hepatol. 2022;13(1):173-191. PMC8593618, AF1
Pathway figure: SYK-3BP2 Pathway Activity in Parenchymal and Myeloid Cells Is a Key Pathogenic Factor in Metabolic Steatohepatitis
